Chondroitin sulfate biosynthesis in Bos taurus (Bovine)

Class: Glycan metabolism

Member: Dermatan-sulfate epimerase, gene DSE, UniProt P0C2H4, EC 5.1.3.19
  chondroitin 4'-sulfate = dermatan 4'-sulfate [RHEA:21084] PMID:16505484
  Cofactors: Mn(2+)
  Location: Endoplasmic reticulum membrane; Multi-pass membrane protein. Golgi apparatus membrane; Multi-pass membrane protein. Cytoplasmic vesicle membrane; Multi-pass membrane protein. Microsome membrane; Multi-pass membrane protein
  Evidence for the pathway: curator inference (PMID:16505484)
Member: Xylosyltransferase 2, gene XYLT2, UniProt Q5QQ49, EC 2.4.2.26
  L-seryl-[protein] + UDP-alpha-D-xylose = 3-O-(beta-D-xylosyl)-L-seryl-[protein] + UDP + H(+) [RHEA:50192]
  Cofactors: Mg(2+), Mn(2+)
  Location: Golgi apparatus membrane; Single-pass type II membrane protein. Secreted
  Evidence for the pathway: by similarity
